Pathway figure: Signaling pathways of Na, K–ATPase and their consequences in cancer
Paper: Molecular Basis of Na, K–ATPase Regulation of Diseases: Hormone and FXYD2 Interactions. Bárbara Martins Cordeiro, et al. Int J Mol Sci. 2024 Dec;25(24). PMC11678576, F6
Candidate Homo sapiens genes, from OCR of the figure and alias matching: PRRT2, PRKCA, PRKCB, PRKCD, PRKCE, PRKCG, PRKCH, PRKCI, PRKCQ, PRKCZ, PRKD3, SRC, FGR, FYN, YES1, GRB2, SPRN, XYLT2, SOS1, SOS2, KRAS, HRAS, NRAS, ZHX2, ARAF, BRAF, RAF1, MAP2K7, MAP2K1, MAP2K2, MAPK3, MAPK1, NFKB1

Caption: Signaling pathways of Na, K–ATPase and their consequences in cancer. The inhibition of Na, K–ATPase by ouabain (red boxes) and the combined treatment with digoxin and cisplatin (green boxes) activate the Src/EGFR pathway, which leads to the activation of ERK and increased ROS production in mitochondria. This activates NF-κB, resulting in transcriptional regulation. EGFR phosphorylated activates the PKC pathway. Ouabain decreases the expression of alpha and beta subunits, while the combined treatment with digoxin and cisplatin has antitumoral effects. Solid arrows indicate experimentally supported events induced by inhibitors mentioned, while broken arrows indicate events with limited or indirect support
